Organism: Geotalea daltonii (strain DSM 22248 / JCM 15807 / FRC-32) (Geobacter daltonii)

Member: Acyl carrier protein, gene acpP (Geob_2615), UniProt B9M0W2
  Location: Cytoplasm
  Function: Carrier of the growing fatty acid chain in fatty acid biosynthesis.
  Evidence for the pathway: by sequence model

Pathway: fatty acid biosynthesis (lipid metabolism) in Geotalea daltonii (strain DSM 22248 / JCM 15807 / FRC-32) (Geobacter daltonii).
